Pathway figure: Immediate-Early, Early, and Late Responses to DNA Double Stranded Breaks
Paper: Immediate-Early, Early, and Late Responses to DNA Double Stranded Breaks. Shaylee R. Kieffer, et al. Front Genet. 2022;13:793884. PMC8841529, F6
Candidate Homo sapiens genes, from OCR of the figure and alias matching: RIF1, RNF168, SHLD1, SHLD3, SHLD2, CTC1, STN1, TEN1

Caption: The Late response and pathway choice. (A) 53BP1-dependent recruitment of PTIP recruits Artemis to sites of DSBs for slow-kinetic cNHEJ. (B) Recruitment of BRCA1 to sites of DSBs can be BARD1-dependent, RAP80-dependent, MRN-dependent (not shown) or PARP1-dependent (not shown). (C) Recruitment of RIF1 and Shieldin to 53BP1. (D) 53BP1, RIF1, and Shieldin can block resection, or recruit the CST-Polα primase complex for gap fill-in, promoting the fidelity of both slow-kinetic cNHEJ and HR. (E) Schematics or structures of PTIP, Artemis, RAP80, RIF1, Sheildin and CST- CST-Polα primase. Where known structure is superimposed within overall architecture as illustrated. (i) PTIP is recruited to phosphorylated 53BP1. (ii) Artemis is the nuclease responsible for the 1–5 nt resection required for slow-kinetic cNHEJ. (iii) RAP80 can bind to polyubiquitination of H2A(X)K13 and H2A(X)K15 to recruit BRCA1. (iv) RIF1 forms a dimer via its large N-terminal domain, which can also bind directly to DNA (not shown), and interacts with 53BP1 via phosphorylation. (v) The Shieldin complex is made up of SHLD1, SHLD2, SHLD3, and REV7. REV7 and SHLD3 undergo conformational changes that facilitate their interaction, the so-called ‘seatbelt’ interaction. (vi) The CST complex forms a decameric supercomplex containing CTC1, STN1, and TEN1 () and interacts with Polα-primase. Polα-primase itself is composed of two subunits A and B.
